Pathway: dimethylallyl diphosphate biosynthesis
Organism: Salmonella newport (strain SL254)

Class: Isoprenoid biosynthesis

Sub-pathway: dimethylallyl diphosphate from (2E)-4-hydroxy-3-methylbutenyl diphosphate
Step 1 of 1: 4-hydroxy-3-methylbut-2-enyl diphosphate reductase, gene ispH (SNSL254_A0053), UniProt B4T6H5, EC 1.17.7.4
  isopentenyl diphosphate + 2 oxidized [2Fe-2S]-[ferredoxin] + H2O = (2E)-4-hydroxy-3-methylbut-2-enyl diphosphate + 2 reduced [2Fe-2S]-[ferredoxin] + 2 H(+) [RHEA:24488]
  dimethylallyl diphosphate + 2 oxidized [2Fe-2S]-[ferredoxin] + H2O = (2E)-4-hydroxy-3-methylbut-2-enyl diphosphate + 2 reduced [2Fe-2S]-[ferredoxin] + 2 H(+) [RHEA:24825]
  Cofactors: [4Fe-4S] cluster
  Evidence for the pathway: by sequence model

Sub-pathway: dimethylallyl diphosphate from isopentenyl diphosphate
Step 1 of 1: Isopentenyl-diphosphate Delta-isomerase, gene idi (SNSL254_A3273), UniProt B4T534, EC 5.3.3.2
  isopentenyl diphosphate = dimethylallyl diphosphate [RHEA:23284]
  Cofactors: Mg(2+), Mn(2+)
  Location: Cytoplasm
  Evidence for the pathway: by sequence model
